Ozanimod (USAN/INN)
KEGG drug D10968

[Properties]
  Formula: C23H24N4O3
  Exact mass: 404.1848
  Mol weight: 404.46

[Efficacy]
  Anti-ulcerative, Sphingosine-1-phosphate receptor modulator

[Pathways of the targets]
  Sphingolipid signaling pathway (hsa04071)
  Neuroactive ligand-receptor interaction (hsa04080)

[Classification]
  Anatomical Therapeutic Chemical (ATC) classification > L ANTINEOPLASTIC AND IMMUNOMODULATING AGENTS > L04 IMMUNOSUPPRESSANTS > L04A IMMUNOSUPPRESSANTS > L04AE Sphingosine-1-phosphate (S1P) receptor modulators > L04AE02 Ozanimod
  Target-based classification of drugs > G Protein-coupled receptors > Rhodopsin family > Sphingolipid > S1PR

[Comment]
  Treatment of relapsing multiple sclerosis, ulcerative colitis
  ATC code: L04AE02
  Chemical structure group: DG02827
  Product (DG02827): D10967<JP/US>

[Cross-references]
  CAS: 1306760-87-1
  PubChem: 342581817
  ChEBI: 234516
  PDB-CCD: JEU[PDBj]
